# CASTOR1-GATOR2 arginine binding complex
Type: complex
Organism: Homo sapiens
Identifier: SIGNOR-C656
Members: MIOS, CASTOR1

Targets:
CASTOR1-GATOR2 arginine binding complex (complex) down-regulates the activity of mTORC1 (complex) by binding. PMID 26972053